Avutometinib plus defactinib mechanism of action
Unmet needs and emerging therapeutics in low-grade serous ovarian carcinoma: from chemoresistance to precision medicine. Brian M. Slomovitz, et al. Future Oncol. 2025 Nov 5;21(29). PMC12688229, F1

Avutometinib plus defactinib mechanism of action. Avutometinib is a RAF/MEK clamp that potently inhibits MEK while also suppressing the compensatory reactivation of MEK by upstream raf [67]. However, this inhibition induces compensatory activation of FAK and potentially other parallel tumor growth pathways (eg, PI3K, YAP, and RhoA), bypassing RAS blockade. Defactinib is a selective inhibitor of FAK, targeting a key adaptive resistance mechanism to the RAS/MAPK pathway [68,69]

Automatic matches of the figure's words to Homo sapiens gene names (unchecked): NF1, BRAF, CCND1, CDK4, CDK6, MTOR
